Curated chemical-gene interactions, Comparative Toxicogenomics Database
Organism: Lepomis macrochirus

The compound results in increased activity of protein:
- ESR1 (PMID 29277902)

Compound: Agrochemicals (MeSH D016573)
